Compound: 17beta-Hydroxy-3-methoxyestra-1,3,5(10)-trien-16-one
KEGG compound C15295
Also called: 16-Oxoestradiol 3-methyl ether

[Properties]
Formula: C19H24O3
Exact mass: 300.1725
Mol weight: 300.39

[Cross-references]
PubChem: 17396292
ChEBI: 79797
J-GLOBAL: J131.347I
